A biochemical reaction

Equation
4-Chlorophenylacetonitrile + 2 H2O <=> 4-Chlorophenylacetate + Ammonia

Compounds
H2O (C00001, H2O)
Ammonia (C00014, NH3)
4-Chlorophenylacetate (C03077, C8H7ClO2)
4-Chlorophenylacetonitrile (C03679, C8H6ClN)

Substrate-product pairs
4-Chlorophenylacetate / 4-Chlorophenylacetonitrile (RC00315)

Name of this reaction: 4-chlorophenylacetonitrile aminohydrolase
KEGG reaction R04140

Enzymes
arylacetonitrilase (EC 3.5.5.5)

Cross-references
RHEA: 20660
